BTBD10 (BTB (POZ) domain containing 10)
Signalling relations curated in SPIKE. Organism: Homo sapiens.

Interacts with: LAMA5 (Y2H) [PMID 16169070, 17145710]; DLG5 (Y2H) [PMID 16169070, 17145710]; ACIN1 (Y2H) [PMID 16169070, 17145710]